transcription factor TFIIA complex
Organism: Saccharomyces cerevisiae S288C
Source: CYC2008 curated catalogue

Subunits:
1. TOA1
2. TOA2

Method: Reconstituted Complex
References: PMID 7862117